ArgR regulon
Nocardioides sp. JS614, RegPrecise 3

Biological process: Arginine biosynthesis
Effector: Arginine
Regulator family: ArgR
Regulator locus tag: Noca_2473
Regulog: ArgR - Frankineae/Propionibacterineae/Pseudonocardiaceae
Regulator type: Transcription factor
Size: 8 genes in 1 operons
Method: comparative genomics reconstruction; positions are relative to the first gene's start codon

Regulated operons:
- argC-argJ-argB-argD-argF-argR-argG-argH. Site: CTGTATAGTCATGCAC at -10 (score 5). Genes: argC (Noca_2468): N-acetyl-gamma-glutamyl-phosphate reductase (EC 1.2.1.38); argJ (Noca_2469): Glutamate N-acetyltransferase (EC 2.3.1.35) / N-acetylglutamate synthase (EC 2.3.1.1); argB (Noca_2470): Acetylglutamate kinase (EC 2.7.2.8); argD (Noca_2471): Acetylornithine aminotransferase (EC 2.6.1.11); argF (Noca_2472): Ornithine carbamoyltransferase (EC 2.1.3.3); argR (Noca_2473): Arginine metabolism transcriptional regulator ArgR, ArgR family; argG (Noca_2474): Argininosuccinate synthase (EC 6.3.4.5); argH (Noca_2475): Argininosuccinate lyase (EC 4.3.2.1).
